Text mining of the figure suggests these Homo sapiens genes: DHFR, HLA-DRB1, MTHFR, DNMT1, DNMT3A

Caption: Folic acid metabolism. This schematic shows the process by which folate/folic acid is used for DNA methylation. The MTHFR 677C→T variant reduces enzyme activity () and may help to divert the available methyl groups from the DNA methylation pathway toward the DNA synthesis pathway (–). The pathway is complex and highly regulated. with feedback loops and interactions not shown in the schematic. Gene names for enzymes are in italics and cofactors are in parentheses. DHF, dihydrofolate; DHFR, dihydrofolate reductase; DNMT, DNA methyltransferase; dTMP, thymidylate; dUMP, deoxyuridine monophosphate; MS, methionine synthase; MTHFR, methylenetetrahydrofolate reductase; SAH, S-adenosylhomocysteine; SAM, S-adenosylmethionine; SHMT, serine hydroxymethyltransferase; THF, tetrahydrofolate; TS, thymidylate synthase.
Paper: Folate and DNA Methylation: A Review of Molecular Mechanisms and the Evidence for Folate's Role. Krista S. Crider, et al. Adv Nutr. 2012 Jan;3(1):21-38. PMC3262611, F1
Pathway figure: Folic acid metabolism
